Candidate Homo sapiens genes, from OCR of the figure and alias matching: CTNNB1, LINC00314, GRM5

Caption: Schematic diagram of lncRNA LINC00314/miR-129-5p/GRM5 in osteogenic differentiation of ADSCs
Paper: Long noncoding RNA LINC00314 facilitates osteogenic differentiation of adipose-derived stem cells through the hsa-miR-129-5p/GRM5 axis via the Wnt signaling pathway. Zheng-liang Shi, et al. Stem Cell Res Ther. 2020;11:240. PMC7302136, F9
Pathway figure: LncRNA LINC00314/miR-129-5p/GRM5 in osteogenic differentiation of ADSCs
